Organism: Rhodopseudomonas palustris (strain BisB18)

Member: Bifunctional protein FolD, gene folD (RPC_0059), UniProt Q21D98, EC 1.5.1.5, 3.5.4.9
  (6R)-5,10-methylene-5,6,7,8-tetrahydrofolate + NADP(+) = (6R)-5,10-methenyltetrahydrofolate + NADPH [RHEA:22812]
  (6R)-5,10-methenyltetrahydrofolate + H2O = (6R)-10-formyltetrahydrofolate + H(+) [RHEA:23700]
  Evidence for the pathway: by sequence model
Member: Serine hydroxymethyltransferase, gene glyA (RPC_2659), UniProt Q214H7, EC 2.1.2.1
  (6R)-5,10-methylene-5,6,7,8-tetrahydrofolate + glycine + H2O = (6S)-5,6,7,8-tetrahydrofolate + L-serine [RHEA:15481]
  Cofactors: pyridoxal 5'-phosphate
  Location: Cytoplasm
  Evidence for the pathway: by sequence model

Pathway: tetrahydrofolate interconversion (one-carbon metabolism) in Rhodopseudomonas palustris (strain BisB18).
